EC 3.5.3.18: dimethylargininase (BRENDA) (part 1 of 3)
Reaction: Nomega,Nomega'-dimethyl-L-arginine + H2O = Dimethylamine + L-citrulline
Class: Hydrolases > Acting on carbon-nitrogen bonds, other than peptide bonds > In linear amidines
Synonyms: Adv-DDAH, DDAH, DDAH-1, DDAH-2, DDAH-I, DDAH1, DDAH2, DDAHI, DDAHII, dimethlarginine dimethylaminohydrolase, Dimethylargininase, dimethylarginine dimethylamino-hydrolase, dimethylarginine dimethylaminohydrolase, dimethylarginine dimethylaminohydrolase 1, dimethylarginine dimethylaminohydrolase isoform 1, dimethylarginine dimethylaminohydrolase-2, dimethylarginine dimethylaminohydrolase1, dimethylarginine-dimethylaminohydrolase, G6a, hDDAH-1, human DDAH-1, human dimethylarginine dimethylaminohydrolase-1, Nomega,Nomega-dimethyl-L-arginine dimethylaminohydrolase-1, PaDDAH

Leiper, J.M.; Santa Maria, J.; Chubb, A.; MacAllister, R.J.; Charles, I.G. Identification of two human dimethylarginine dimethylaminohydrolases with distinct tissue distributions and homology with microbial arginine deiminases (1999), Biochem. J., 343, 209-214.
Organisms: Homo sapiens
Protein: DDAH2 (O95865) (2 dimethylarginine dimethylaminohydrolases: DDAH I and II)
Substrates and products: no hydrolysis of NG,NĀG-dimethyl-L-arginine; NG,NG-dimethyl-L-arginine + H2O -> dimethylamine + L-citrulline; NG-monomethyl-L-arginine + H2O -> citrulline + methylamine
KM: 0.51 mM for NG-monomethyl-L-arginine (DDAH I)
Source tissue: brain (DDAH I is highly expressed); heart (DDAH II is highly expressed); kidney (DDAH I and DDAH II are highly expressed); liver (DDAH I is highly expressed, low level expression of DDAH II); lung (low level expression of DDAH II); DDAH I predominates in tissues that express neuronal nitric oxide synthase, DDAH II predominates in tissues expressing endothelial nitric oxide synthase; pancreas (DDAH I is highly expressed, low level expression of DDAH II); placenta (DDAH II is highly expressed); skeletal muscle (DDAH I and II is expressed at a low level)

Kimoto, M.; Sasakawa, T.; Tsuji, H.; Miyatake, S.; Oka, T. Cloning and sequencing of cDNA encoding NG,NG-dimethylarginine dimethylaminohydrolase from rat kidnes (1997), Biochim. Biophys. Acta, 1337, 6-10.
Organisms: Rattus norvegicus
Substrates and products: NG,NG-dimethyl-L-arginine + H2O -> dimethylamine + L-citrulline
Source tissue: kidney

Santa Maria, J.; Vallance, P.; Charles, I.G.; Leiper, J.M. Identification of microbial dimethylarginine dimethylaminohydrolase enzymes (1999), Mol. Microbiol., 33, 1278-1279.
Organisms: Homo sapiens, Mus musculus, Mycobacterium tuberculosis, Pseudomonas aeruginosa, Rattus norvegicus, Streptomyces coelicolor
Natural substrates and products: NG,NG-dimethyl-L-arginine + H2O -> dimethylamine + L-citrulline (enzyme plays an integral role in arginine handling) [Mus musculus, Homo sapiens, Rattus norvegicus]
Substrates and products: NG,NG-dimethyl-L-arginine + H2O -> dimethylamine + L-citrulline [Mus musculus, Homo sapiens, Rattus norvegicus, Pseudomonas aeruginosa, Mycobacterium tuberculosis, Streptomyces coelicolor]

Birdsey, G.M.; Leiper, J.M.; Vallance, P. Intramolecular localization of dimethylarginine dimethylaminohydrolase overexpressed in an endothelial cell line (2000), Acta Physiol. Scand., 168, 73-79.
Organisms: Homo sapiens
Natural substrates and products: NG,NG-dimethyl-L-arginine + H2O -> dimethylamine + L-citrulline (the key role of dimethylarginine dimethylaminohydrolase may be to ensure that under normal conditions the levels of methylarginines are kept low throughout the whole cell)
Substrates and products: NG,NG-dimethyl-L-arginine + H2O -> dimethylamine + L-citrulline
Localisation: cytosol (no specific association with organelles or with plasma membrane)
Source tissue: umbilical vein endothelial cell line (overexpression in the immortalized cell line)

Bogumil, R.; Knipp, M.; Fundel, S.M.; Vasak, M. Characterization of dimethylargininase from bovine brain: evidence for a zinc binding site (1998), Biochemistry, 37, 4791-4798.
Organisms: Bos taurus
Natural substrates and products: NG,NG-dimethyl-L-arginine + H2O -> dimethylamine + L-citrulline (enzyme is involved in regulation of the levels of the natural occuring free arginine derivatives L-Nomega,Nomega-dimethylarginine and L-Nomega-methylarginine, which are reversible inhibitors of nitric oxide synthase)
Substrates and products: NG,NG-dimethyl-L-arginine + H2O -> dimethylamine + L-citrulline; NG-monomethyl-L-arginine + H2O -> citrulline + methylamine
Metals and ions: Zn2+ (contains one tightly bound zinc ion)
Inhibitors (-): Zn2+ (besides the tightly bound zinc, additional Zn2+ inhibit competitively)
KM: 1.31 mM for NG,NG-dimethyl-L-arginine; 1.6 mM for NG-monomethyl-L-arginine
kcat: 0.27 s-1 for NG,NG-dimethyl-L-arginine; 0.34 s-1 for NG-monomethyl-L-arginine
Source tissue: brain
pH optimum: 6.2 (hydrolysis of NG,NG-dimethyl-L-arginine)
Thermal stability: 50 °C (2 h, holo-enzyme retains ca. 56% of the original activity, no residual activity of the apoenzyme. Thermal denaturation of both protein forms is irreversible)
Stability: Zn2+ has a structure-stabilizing role

MacAllister, R.J.; Parry, H.; Kimoto, M.; Ogawa, T.; Russell, R.J.; Hodson, H.; Whiteley, G.St.J.; Vallance, P. Regulation of nitric oxide synthesis by dimethylarginine dimethylaminohydrolase (1996), Br. J. Pharmacol., 119, 1533-1540.
Organisms: Homo sapiens, Rattus norvegicus
Natural substrates and products: NG,NG-dimethyl-L-arginine + H2O -> dimethylamine + L-citrulline (the enzyme plays a functional role in the regulation of nitric oxide synthase) [Homo sapiens, Rattus norvegicus]
Substrates and products: NG,NG-dimethyl-L-arginine + H2O -> dimethylamine + L-citrulline [Homo sapiens, Rattus norvegicus]
Inhibitors (-): S-2-amino-4(3-methylguanidino)butanoic acid [Homo sapiens, Rattus norvegicus]
Source tissue: aorta [Homo sapiens, Rattus norvegicus]; kidney [Homo sapiens, Rattus norvegicus]

Ogawa, T.; Kimoto, M.; Sasaoka, K. Purification and properties of a new enzyme, NG,NG-dimethylarginine dimethylaminohydrolase from rat kidney (1989), J. Biol. Chem., 264, 10205-10209.
Organisms: Rattus norvegicus
Natural substrates and products: NG,NG-dimethyl-L-arginine + H2O -> dimethylamine + L-citrulline (enzyme plays a role in metabolism of NG,NG-dimethyl-L-arginine)
Substrates and products: NG,NG-dimethyl-L-arginine + H2O => dimethylamine + L-citrulline; NG,NG-dimethyl-L-homoarginine + H2O -> ? (at 2.8% of the activity with NG,NG-dimethyl-L-arginine); NG-monomethyl-L-arginine + H2O -> citrulline + methylamine (at 61% of the activity with NG,NG-dimethyl-L-arginine)
Inhibitors (-): Cd2+; Cu2+; HgCl2; L-citrulline (competitive); NEM; PCMB; Zn2+
KM: 0.18 mM for NG,NG-dimethyl-L-arginine; 0.36 mM for NG-monomethyl-L-arginine; 9.24 mM for NG,NG-dimethyl-L-arginine; 33 mM for NG,NG-Dimethyl-L-homoarginine
kcat: 0.009 s-1 for NG,NG-Dimethyl-L-homoarginine; 0.094 s-1 for NG-monomethyl-L-arginine
Source tissue: brain; kidney; liver; lung; pancreas; skeletal muscle
Subunits: monomer (1 * 34000, SDS-PAGE)
Molecular weight: 32000 Da (gel filtration); 34000 Da (1 * 34000, SDS-PAGE)
pH optimum: 6.5 (hydrolysis of NG,NG-dimethyl-L-arginine); 6.7 (hydrolysis of NG-monomethyl-L-arginine)
Temperature optimum: 55 °C
pH stability: 5-8.5 (stable between)
Thermal stability: 45 °C (stable)
Storage: -30°C, 0.1 M sodium phosphate buffer, pH 7.0, 10% glycerol, 1 mM 2-mercaptoethanol

Kimoto, M.; Whiteley, G.St.J.; Tsuji, H.; Ogawa, T. Detection of NG,NG-dimethylarginine dimethylaminohydrolase in human tissue using a monoclonal antibody (1995), J. Biochem., 117, 237-238.
Organisms: Homo sapiens
Natural substrates and products: NG,NG-dimethyl-L-arginine + H2O -> dimethylamine + L-citrulline (the enzyme might play a role as a regulator of nitric oxide generation in human tissues)
Substrates and products: NG,NG-dimethyl-L-arginine + H2O -> dimethylamine + L-citrulline
Source tissue: kidney; liver; pancreas

Kimoto, M.; Tsuji, H.; Ogawa, T.; Sasaoka, K. Detection of NG,NG-dimethylarginine dimethylaminohydrolase in the nitric oxide-generating systems of rats using monoclonal antibody (1993), Arch. Biochem. Biophys., 300, 657-662.
Organisms: Rattus norvegicus
Substrates and products: NG,NG-dimethyl-L-arginine + H2O -> dimethylamine + L-citrulline
Source tissue: kidney; macrophage; neutrophil (peritoneal)

Knipp, M.; Charnock, J.M.; Garner, C.D.; Vasak, M. Structural and functional characterization of the Zn(II) site in dimethylargininase-1 (DDAH-1) from bovine brain. Zn(II) release activates DDAH-1 (2001), J. Biol. Chem., 276, 40449-40456.
Organisms: Bos taurus
Substrates and products: N,N-dimethyl-L-arginine + H2O -> dimethylamine + L-citrulline
Activators (+): D-histidine (activating ability in decreasing order: histamine, imidazole, L-histidine, D-histidine); histamine (activating ability in decreasing order: histamine, imidazole, L-histidine, D-histidine); imidazole (activating ability in decreasing order: histamine, imidazole, L-histidine, D-histidine); L-histidine (activating ability in decreasing order: histamine, imidazole, L-histidine, D-histidine); type of buffer dramatically influences enzyme activity, activity in imidazole/HCl buffer is about 25% higher than in phosphate buffer
Inhibitors (-): methylamine (10 mM, 80% of activity); Zn2+ (endogenous inhibitor, regulatory role)
Specific activity: 0.55 µmol/min/mg (37°C)
Source tissue: brain
pH optimum: type of buffer dramatically influences enzymatic activity; 6.2 (phosphate buffer); 6.8 (imidazole/HCl buffer)
Renaturation: method for reversible preparation of metal-free and metal-containing enzyme
Names used: DDAH-1

Knipp, M.; Braun, O.; Gehrig, P.M.; Sack, R.; Vasak, M. Zn(II)-free dimethylargininase-1 (DDAH-1) is inhibited upon specific Cys-S-nitrosylation (2003), J. Biol. Chem., 278, 3410-3416.
Organisms: Bos taurus
Inhibitors (-): 2-(N,N-dimethylamino)-diazenolate-2-oxide (S-nitrosylation of apo-enzyme, holo-enzyme resists, reaction with two of five Cys-residues); Zn2+ (one mol per mol of enzyme, apo-enzyme is active, holoenzyme is activated by removal of Zn2+)
Source tissue: brain

Plevin, M.J.; Magalhaes, B.S.; Harris, R.; Sankar, A.; Perkins, S.J.; Driscoll, P.C. Characterization and manipulation of the Pseudomonas aeruginosa dimethylarginine dimethylaminohydrolase monomer--dimer equilibrium (2004), J. Mol. Biol., 341, 171-184.
Organisms: Pseudomonas aeruginosa
Protein: PA1195 (Q9I4E3)
Substrates and products: Nomega-monomethyl-L-arginine + H2O -> L-citrulline + methylamine
Variants: E33H weakening of the homodimer interaction observed for wild type protein, expressed in Escherichia coli at levels similar to the wild type; E33Q weakening of the homodimer interaction observed for wild type protein, expressed in Escherichia coli at levels similar to the wild type; N36D expressed in Escherichia coli at levels similar to the wild type; N36H weakening of the homodimer interaction observed for wild type protein, expressed in Escherichia coli at levels similar to the wild type; N36W more stable homodimer than the wild type protein, expressed in Escherichia coli at levels similar to the wild type; Q43H weakening of the homodimer interaction observed for wild type protein, expressed in Escherichia coli at levels similar to the wild type; Q43R weakening of the homodimer interaction observed for wild type protein, expressed in Escherichia coli at levels similar to the wild type; R40E weakening of the homodimer interaction observed for wild type protein, expressed in Escherichia coli at levels similar to the wild type; R40E-R98H exclusively monomeric, expressed in Escherichia coli at levels similar to the wild type; R40E/R98H about 95% of wild type activity, stable monomer; R40W not expressed in Escherichia coli at levels similar to the wild type; R98H weakening of the homodimer interaction observed for wild type protein, expressed in Escherichia coli at levels similar to the wild type; R98N not expressed in Escherichia coli at levels similar to the wild type
Subunits: dimer 2 * 29000, dynamic equilibrium between monomer and homodimer, hydrodynamic measurements; homodimer PaDDAH exists in dynamic equilibrium between symmetric homodimer and monomer states; monomer 1 * 29000, dynamic equilibrium between monomer and homodimer, hydrodynamic measurements; monomer PaDDAH exists in dynamic equilibrium between monomer and symmetric homodimer states
Molecular weight: 29000 monomer, hydrodynamic measurement; 58000 dimer, hydrodynamic measurement
Cloning: expression in Escherichia coli BL21 (DE3)
Purification: by immobilized nickel-affinity chromatography and gel filtration
Application: dimerization is not critical for the maintenance of the biological function of the protein
Names used: dimethylarginine dimethylaminohydrolase; PaDDAH

Leiper, J.; Murray-Rust, J.; McDonald, N.; Vallance, P. S-nitrosylation of dimethylarginine dimethylaminohydrolase regulates enzyme activity: further interactions between nitric oxide synthase and dimethylarginine dimethylaminohydrolase (2002), Proc. Natl. Acad. Sci. USA, 99, 13527-13532.
Organisms: Homo sapiens, Pseudomonas aeruginosa
Inhibitors (-): 2-(N,N-dimethylamino)-diazenolate-2-oxide (i.e. DEANONOate, inhibition by S-nitrosylation, reversed by dithiothreitol) [Homo sapiens, Pseudomonas aeruginosa]
Variants: C249S (C249 is predominant target for S-nitrosylation) [Pseudomonas aeruginosa]
Subunits: x * 40000, SDS-PAGE, His-tagged protein [Pseudomonas aeruginosa]; x * 40000, SDS-PAGE, Myc-tagged protein [Homo sapiens]
Molecular weight: 40000 Da (x * 40000, SDS-PAGE, His-tagged protein) [Pseudomonas aeruginosa]; 40000 Da (x * 40000, SDS-PAGE, Myc-tagged protein) [Homo sapiens]
Cloning: expression in Escherichia coli [Pseudomonas aeruginosa]; expression in sEnd.1 cells [Homo sapiens]
Purification: recombinant enzyme, partial [Homo sapiens, Pseudomonas aeruginosa]
Renaturation: inhibition by 2-(N,N-dimethylamino)-diazenolate-2-oxide is reversed by dithiothreitol [Homo sapiens, Pseudomonas aeruginosa]

Stone, E.M.; Schaller, T.H.; Bianchi, H.; Person, M.D.; Fast, W. Inactivation of two diverse enzymes in the amidinotransferase superfamily by 2-chloroacetamidine: dimethylargininase and peptidylarginine deiminase (2005), Biochemistry, 44, 13744-13752.
Organisms: Pseudomonas aeruginosa
Protein: PA1195 (Q9I4E3)
Inhibitors (-): 2-chloroacetamidine (irreversible inhibition in a time- and concentration-dependent manner); not inhibited by 2-chloroacetamide
Ki: 3.1 mM for 2-chloroacetamidine
Variants: C249S (active-site Cys249 residue); H162G (active-site His162 residue)
Molecular weight: 30500 Da (calculated from the protein sequence of wild-type DDAH, after removal of the N-terminal methionine residue); 30500 Da (deconvoluted mass spectrum of a control reaction mixture that included wild-type DDAH but no inactivator); 30560 Da (fully inactivated wild-type DDAH by 2-chloroacetamidine)
Cloning: expression in Escherichia coli BL21 (DE3)
Purification: to more than 95% homogeneity
Application: medicine (2-chloroacetamidine may potentially find wide applicability as a general pharmacophore, useful in delineating characteristics of the amidinotransferase superfamily)
Names used: DDAH; dimethylarginine dimethylaminohydrolase

Chen, Y.; Li, Y.; Zhang, P.; Traverse, J.H.; Hou, M.; Xu, X.; Kimoto, M.; Bache, R.J. Dimethylarginine dimethylaminohydrolase and endothelial dysfunction in failing hearts (2005), Am. J. Physiol. Heart Circ. Physiol., 289, H2212-2219.
Organisms: Canis lupus familiaris, Homo sapiens
Protein: adult mongrels [Canis lupus familiaris]
Localisation: cytosol [Homo sapiens]; cytosol (cardiac myocytes) [Canis lupus familiaris]; nucleus [Homo sapiens]; sarcolemma (cardiac myocytes) [Canis lupus familiaris]
Source tissue: cardiac myocyte (weak staining) [Canis lupus familiaris]; endothelial cell (human microvascular and ubilical vein endothelial cells) [Homo sapiens]; endothelium (coronary microvessels, arteries and veins, strong staining) [Canis lupus familiaris]; myocardium [Canis lupus familiaris]; smooth muscle (strong staining) [Canis lupus familiaris]
Application: medicine (decreased DDAH-1 expression may cause accumulation of endogenous inhibitors of enothelial NO synthase, thereby contributing to endothelial dysfunction in the failing heart) [Homo sapiens, Canis lupus familiaris]
Names used: DDAH-1 [Homo sapiens, Canis lupus familiaris]; dimethylarginine dimethylaminohydrolase [Homo sapiens, Canis lupus familiaris]

Billecke, S.S.; Kitzmiller, L.A.; Northrup, J.J.; Whitesall, S.E.; Kimoto, M.; Hinz, A.V.; D'Alecy, L.G. Contribution of whole blood to the control of plasma asymmetrical dimethylarginine (2006), Am. J. Physiol. Heart Circ. Physiol., 291, H1788-1796.
Organisms: Rattus norvegicus
Protein: male Sprague-Dawley rat
Substrates and products: NG,NG-dimethyl-L-arginine + H2O -> ?
Inhibitors (-): 2-amino-4-(NG-methyl-guanidino)butanoic acid (incubation of lysed red blood cells, dose dependent inhibition of NG,NG-dimethyl-L-arginine degradation with the highest dose (1 mM) reversing the pattern to a net increase in NG,NG-dimethyl-L-arginine concentration for the 1- and 3h time points); aprotinin inhibitor (NG,NG-dimethyl-L-arginine release from freeze-thaw whole blood 34% inhibited); leupeptin (NG,NG-dimethyl-L-arginine release from freeze-thaw whole blood 55% inhibited); incubation of lysed red blood cells with EDTA or glucose failed to attenuate the degradation of NG,NG-dimethyl-L-arginine, incubation of whole blood cells with arginine methyltransferase inhibitors does not reduce NG,NG-dimethyl-L-arginine release; PMSF (NG,NG-dimethyl-L-arginine release from freeze-thaw whole blood 57% inhibited); protease inhibitor (NG,NG-dimethyl-L-arginine release from freeze-thaw whole blood 25-85% inhibited); Zn2+ (incubation of lysed red blood cells, diminished hydrolyis of NG,NG-dimethyl-L-arginine by addition of physiologically relevant concentrations (0.02 mM))
Source tissue: blood
Application: medicine (endogenous nitric oxide synthase inhibitor asymmetrical dimethylarginine (hydrolyzed by DDAH) is elevated in many patients and may contribute to the initiation and progression of their disease)
Names used: DDAH; dimethylarginine dimethylaminohydrolase

Hasegawa, K.; Wakino, S.; Tanaka, T.; Kimoto, M.; Tatematsu, S.; Kanda, T.; Yoshioka, K.; Homma, K.; Sugano, N.; Kurabayashi, M.; Saruta, T.; Hayashi, K. Dimethylarginine dimethylaminohydrolase 2 increases vascular endothelial growth factor expression through Sp1 transcription factor in endothelial cells (2006), Arterioscler. Thromb. Vasc. Biol., 26, 1488-1494.
Organisms: Bos taurus, Homo sapiens
Source tissue: aorta endothelium [Bos taurus]; umbilical vein endothelial cell line [Homo sapiens]
Application: medicine (expression and secretion of the vascular endothelial growth factor is not increased in DDAH1-transfected cells) [Homo sapiens, Bos taurus]
Names used: DDAH1 [Homo sapiens, Bos taurus]; dimethylarginine dimethylaminohydrolase 1 [Homo sapiens, Bos taurus]

Yin, Q.; Fu, S.; He, P.; Xiong, Y. Dimethylarginine dimethylaminohydrolase inhibition and asymmetric dimethylarginine accumulation contribute to endothelial dysfunction in rats exposed to glycosylated protein: Effects of aminoguanidine (2006), Atherosclerosis, 190, 53-61.
Organisms: Rattus norvegicus
Protein: male sprague-dawley rats
Source tissue: aorta endothelium; aorta thoracica
Application: medicine (DDAH activity and elevated endogenous asymmetric dimethylarginine is implicated in endothelial dysfunction exposed to glycosylated bovine serum albumin, aminoguanidine can protect endothelium against injury induced by glycosylated bovine serum albumin both in vitro and in vivo)
Names used: DDAH; dimethylarginine dimethylaminohydrolase

Stone, E.M.; Person, M.D.; Costello, N.J.; Fast, W. Characterization of a transient covalent adduct formed during dimethylarginine dimethylaminohydrolase catalysis (2005), Biochemistry, 44, 7069 - 7078.
Organisms: Pseudomonas aeruginosa
Protein: PA1195 (Q9I4E3)
Substrates and products: L-arginine + H2O -> ?; bad substrates are creatine, creatinine, argininosuccinate, guanidinoacetate, L-homoarginine, L-canvanine; NG,NG-dimethyl-L-arginine + H2O -> dimethylamine + L-citrulline; NG-amino-L-arginine + H2O -> ?; NG-hydroxy-L-arginine + H2O -> ?; NG-methyl-L-arginine + H2O -> ?; S-methyl-L-thiocitrulline + H2O -> ?
KM: 0.143 mM for S-methyl-L-thiocitrulline; 0.31 mM for NG,NG-dimethyl-L-arginine; 0.67 mM for NG-methyl-L-arginine; 1.11 mM for NG-Amino-L-arginine; 2.3 mM for NG-Hydroxy-L-arginine
kcat: 0.12 s-1 for NG-Amino-L-arginine; 0.31 s-1 for NG-methyl-L-arginine; 0.33 s-1 for NG-Hydroxy-L-arginine; 0.56 s-1 for NG,NG-dimethyl-L-arginine; 0.84 s-1 for S-methyl-L-thiocitrulline
Variants: C249S (Cys249 as the catalytic nucleophile required for intermediate formation)
Molecular weight: 30500 Da (by ESI-MS); 30500 Da (by sequence analysis)
Cloning: cloned into a pET-28a expression vector, N-terminal His6-tagged protein overexpressed in Escherichia coli BL21 (DE3)
Purification: wild type to more than 98% homogeneity, by Ni-NTA affinity chromatography, mutant required additional purification step, ion-exchange chromatography followed by affinity chromatography, mutant purified to more than 95% homogeneity
Names used: DDAH; dimethylarginine dimethylaminohydrolase

Stone, E.M.; Costello, A.L.; Tierney, D.L.; Fast, W. Substrate-assisted cysteine deprotonation in the mechanism of dimethylargininase (DDAH) from Pseudomonas aeruginosa (2006), Biochemistry, 45, 5618-5630.
Organisms: Pseudomonas aeruginosa
Substrates and products: NG,NG-dimethyl-L-arginine + H2O -> dimethylamine + L-citrulline; NG,NG-dimethyl-L-arginine + H2O -> L-citrulline + dimethylamine; NG-methyl-L-arginine + H2O -> L-citrulline + methylamine; S-methyl-L-thiocitrulline + H2O -> methanethiol + L-citrulline
Inhibitors (-): iodoacetamide (pH dependent DDAH inactivation, addition of 2.5 mM NG-methyl-L-arginine at pH 8.5 can prevent inactivation by idoacetamide, inactivation may be due to modification at the active site of DDAH, inactivation increases at higher pH values); L-lysine (competitive inhibitor; potential competitive inhibitor); Zinc acetate; Zn2+
Ki: 0.4 mM for L-lysine (at pH 7.3); 4 mM for L-lysine (at pH 7.3)
IC50: 0.0088 mM for Zinc acetate
KM: 0.026 mM for S-methyl-L-thiocitrulline (at pH 8.0); 0.039 mM for NG,NG-dimethyl-L-arginine (at pH 8.0); 0.044 mM for NG-methyl-L-arginine (at pH 8.0)
kcat: 0.59 s-1 for NG-methyl-L-arginine (at pH 8.0); 1.27 s-1 for NG,NG-dimethyl-L-arginine (at pH 8.0); 1.3 s-1 for S-methyl-L-thiocitrulline (at pH 8.0)
Variants: C249S (catalytically inactive); C249S (active-site Cys249 residue); H162G (catalytically inactive); H162G (mutation of the active-site histidine residue)
Molecular weight: 30420 Da (mass spectrometry, mutant H162G); 30500 Da (electrospray ionization mass spectrometry); 30500 Da (mass spectrometry, wilde type DDAH)
pH range: 4.5-9.5
Names used: DDAH; dimethylarginine dimethylaminohydrolase

Mishima, T.; Hamada, T.; Ui-Tei, K.; Miyata, Y.; Imaki, J.; Suzuki, H.; Yamashita K. Expression of DDAH1 in chick and rat embryos (2004), Brain Res. Dev. Brain Res., 148, 223-232.
Organisms: Gallus gallus, Rattus norvegicus
Protein: White leg-horn chick embryos [Gallus gallus]; Wistar rat embryos [Rattus norvegicus]
Source tissue: aorta [Gallus gallus, Rattus norvegicus]; bladder [Rattus norvegicus]; bone [Gallus gallus, Rattus norvegicus]; brain [Gallus gallus]; brain (entire ventricular zone and tegmentum, ciliarly ganglion, inferior olive, interpeduncular nucleus, red nucleus, dorsal tegmental nucleus and nuclues of the lateral lemniscus) [Rattus norvegicus]; choroid plexus [Rattus norvegicus]; cranial nerve (7th cranial nerve) [Rattus norvegicus]; esophagus (in the mucosa) [Rattus norvegicus]; esophagus (mainly in the smooth muscle and in the mucosa) [Gallus gallus]; heart ventricle [Rattus norvegicus]; intestine [Rattus norvegicus]; intestine (in the serosa of and in the boundary between the smooth muscle and submucosa) [Gallus gallus]; kidney [Rattus norvegicus]; kidney (in the tubules) [Gallus gallus]; liver [Rattus norvegicus]; digestive tract [Gallus gallus]; ovary [Rattus norvegicus]; pancreas [Rattus norvegicus]; rectum [Gallus gallus]; respiratory system [Rattus norvegicus]; retina (in the nuclear layer and pigment layer) [Gallus gallus, Rattus norvegicus]; salivary gland [Gallus gallus, Rattus norvegicus]; seminal vesicle [Rattus norvegicus]; spinal cord (DDAH-1 mRNA expression is especially strong in the ventral horn and dorsal root ganglion, and also localized in cervical, thoracic and lumbar spinal cord and sympathetic ganglion) [Gallus gallus]; spinal cord (in the gray matter, especially in the ventral portion and sympathetic ganglion) [Rattus norvegicus]; stomach [Rattus norvegicus]; stomach (in the serosa, mucosa and smooth muscle) [Gallus gallus]
Application: DDAH1 plays an important role in development [Gallus gallus, Rattus norvegicus]
Names used: DDAH1 [Gallus gallus, Rattus norvegicus]; dimethylarginine dimethylaminohydrolase 1 [Gallus gallus, Rattus norvegicus]

Jiang, J.L.; Zhang, X.H.; Li, N.S.; Rang, W.Q; Feng-Ye, W.Q.; Hu, C.P.; Li, Y.J.; Deng, H.W. Probucol decreases asymmetrical dimethylarginine level by alternation of protein arginine methyltransferase I and dimethylarginine dimethylaminohydrolase activity (2006), Cardiovasc. Drugs Ther., 20, 281-294.
Organisms: Homo sapiens, Rattus norvegicus
Substrates and products: NG,NG-dimethyl-L-arginine + H2O -> dimethylamine + L-citrulline [Rattus norvegicus]
Activators (+): probucol and the intracellular antioxidant pyrrolidine dithiocarbamate significantly attenuate inhibition of endothelial DDAH activity by oxidized-low density lipoprotein or lysophosphatidylcholine, but probucol or PDTC itself had no effect on the activity of DDAH [Homo sapiens]
Inhibitors (-): lysophosphatidylcholine [Homo sapiens]; lysophosphatidylcholine (activity is significantly decreased in cells treated with lysophosphatidylcholine (0.005 mg/ml) for 48 h, 0.001-0.005 mM probucol or 0.001 mM pyrrolidindithiocarbamate significantly attenuate inhibition of DDAH activity by lysophosphatidylcholine) [Rattus norvegicus]; probucol or pyrrolidindithiocarbamate itself have no effect on the activity of DDAH [Rattus norvegicus]; oxidized-low density lipoprotein [Homo sapiens]; oxidized-low density lipoprotein (activity is significantly decreased in cells treated with oxidized-low density lipoprotein (0.1 mg/ml) for 48 h, 0.001-0.005 mM probucol or 0.001 mM pyrrolidindithiocarbamat significantly attenuate inhibition of DDAH activity by oxidized-low density lipoprotein) [Rattus norvegicus]; sulfurosalicylic acid (inactivates DDAH) [Homo sapiens]
Source tissue: endothelium [Rattus norvegicus]; umbilical vein endothelial cell line (HUVEC-12 cell line) [Homo sapiens]
Application: medicine (protective effect of probucol on endothelium related to enhancement of DDAH activity) [Homo sapiens]
Names used: DDAH [Homo sapiens, Rattus norvegicus]; dimethylarginine dimethylaminohydrolase [Homo sapiens, Rattus norvegicus]

Vallance, P.; Bush, H.D.; Mok, B.J.; Hurtado-Guerrero, R.; Gill, H.; Rossiter, S.; Wilden, J.D.; Caddick, S. Inhibition of dimethylarginine dimethylaminohydrolase (DDAH) and arginine deiminase (ADI) by pentafluorophenyl (PFP) sulfonates (2005), Chem. Commun. (Camb.), 2005, 5563-5565.
Organisms: Pseudomonas sp.
Substrates and products: NG,NG-dimethyl-L-arginine + H2O -> L-citrulline + dimethylamine; NG-methyl-L-arginine + H2O -> L-citrulline + methylamine
Inhibitors (-): pentafluorophenyl sulfonates (between 30-76% DDAH inhibition depending on molecular structure of the pentafluoropenyl sulfonate)
Names used: DDAH; dimethylarginine dimethylaminohydrolase

Wakino, S.; Hayashi, K.; Tatematsu, S.; Hasegawa, K.; Takamatsu, I.; Kanda, T.; Homma, K.; Yoshioka, K.; Sugano, N.; Saruta, T. Pioglitazone lowers systemic asymmetric dimethylarginine by inducing dimethylarginine dimethylaminohydrolase in rats (2005), Hypertens. Res., 28, 255-262.
Organisms: Rattus norvegicus
Protein: Wister-Kyoto rat and spontaneously hyptertensive rat
Substrates and products: NG,NG-dimethyl-L-arginine + H2O -> ?
Activators (+): mRNA expression levels of DDAH-I are not changed in pioglitazone-treated rats
Source tissue: kidney
Names used: DDAH-I; dimethylarginine dimethylaminohydrolase

Scalera, F.; Kielstein, J.T.; Martens-Lobenhoffer, J.; Postel, S.C.; Tager, M.; Bode-Boger, S.M. Erythropoietin increases asymmetric dimethylarginine in endothelial cells: role of dimethylarginine dimethylaminohydrolase (2005), J. Am. Soc. Nephrol., 16, 892-898.
Organisms: Homo sapiens
Substrates and products: NG,NG-dimethyl-L-arginine + H2O -> ?
Inhibitors (-): darbepoetin alpha (inhibits DDAH in a dose dependent manner, inhibition of DDAH is abolished by incubation with EPO antibody or with antioxidant pyrrolidine dithiocarbamate); epoetin beta (inhibits DDAH in a dose dependent manner, inhibition of DDAH is abolished by incubation with EPO antibody or with antioxidant pyrrolidine dithiocarbamate)
Source tissue: umbilical vein endothelial cell line (HUVEC cell line)
Application: medicine (epoetin beta and darbepoetin alpha posttranslationally impair DDAH activity via increased oxidative stress, causing NG,NG-dimethyl-L-arginine as an important cardiovascular risk factor to accumulate and inhibit NO-synthesis)
Names used: DDAH; dimethylarginine dimethylaminohydrolase

Rossiter, S.; Smith, C.L.; Malaki, M.; Nandi, M.; Gill, H.; Leiper, J.M.; Vallance, P.; Selwood, D.L. Selective substrate-based inhibitors of mammalian dimethylarginine dimethylaminohydrolase (2005), J. Med. Chem., 48, 4670-4678.
Organisms: Rattus norvegicus
Natural substrates and products: NG,NG-dimethyl-L-arginine + H2O -> L-citrulline + dimethylamine
Inhibitors (-): 2-amino-4-(NG-methyl-guanidino)butanoic acid (a series of analogues designed, reversible DDAH inhibitors)
Source tissue: blood; kidney
Application: medicine (in vivo administration of DDAH inhibitors (2-amino-4-(NG-methyl-guanidino)butanoic acid and its analogues) increases plasma NG,NG-dimethyl-L-arginine levels, giving proof of concept that these can be used to probe the physiological effects of DDAH inhibition, with potential for pharmaceutical use of DDAH inhibitors in diseases where excess NO production is implicated)
Names used: DDAH; dimethylarginine dimethylaminohydrolase

Frey, D.; Braun, O.; Briand, C.; Vašák, M.; Grütter, M.G. Structure of the mammalian NOS regulator dimethylarginine dimethylaminohydrolase: a basis for the design of specific inhibitors (2006), Structure, 14, 901-911.
Organisms: Bos taurus
Protein: DDAH1 (P56965)
Inhibitors (-): L-citrulline; L-homocysteine; S-nitroso-L-homocysteine; Zn2+
Source tissue: brain
Crystal structure: by sitting drop vapor diffusion, at 1.08-2.0 A resolution and at pH 6.3 and pH 9.0
Purification: anion exchange chromatography and gel filtration chromatography
Application: medicine (structure-based development of specific DDAH-1 inhibitors that might be useful in the therapeutic treatment of NOS dysfunction-related diseases)
Names used: DDAH-1; dimethylarginine dimethylaminohydrolase